Candidate Homo sapiens genes, from OCR of the figure and alias matching: OPN1LW, EP300, IRF3, AGO2, IFNB1

Caption: Schematic diagram of AGO2 action on innate immune signaling pathway. Viral infection recruits kinases TBK-1 and IKKε to adaptor protein VISA and TRIF. These kinases phosphorylate IRF3, and phosphorylated IRF3 forms dimers that translocate into the nucleus and are activated. Activated IRF3 interacts with CBP/p300, which forms the transcription initiation complex, and induces production of IFN-β. However, AGO2 inhibits IFN-β promoter activation by interfering with IRF3–CBP interaction and represses formation of transcription initiation complex. H5N1 infection can reduce the distribution of AGO2 in the nucleus and further enhance IFN-β promoter activation.
Paper: AGO2 Negatively Regulates Type I Interferon Signaling Pathway by Competition Binding IRF3 with CBP/p300. Shengyu Wang, et al. Front Cell Infect Microbiol. 2017;7:195. PMC5438986, Figure 12
Pathway figure: Schematic diagram of AGO2 action on innate immune signaling pathway
